Pathway figure: Summary of adducin signaling to desmosomes
Paper: Adducin Is Required for Desmosomal Cohesion in Keratinocytes. Vera Rötzer, et al. J Biol Chem. 2014 May 23;289(21):14925-14940. PMC4031542, FIGURE 10
Automatic matches of the figure's words to Homo sapiens gene names (unchecked): PRKCI, DSG3, PRKCZ, PRKCG, PRKCQ, RHOA, PRKCH, PRKD3, PRKCD, PRKCA, PRKCB, PRKCE

Caption: Summary of adducin signaling to desmosomes. Green lines and arrows symbolize adhesion-enhancing signaling, red lines and arrows denote signaling provoking loss of cell cohesion. Under physiologic conditions, adducin promotes Dsg3 incorporation into desmosomes. In this regard, RhoA signaling via Rho kinase may be required for adducin phosphorylation at Ser-726. Under conditions of PV-IgG incubation, both PKC and p38 MAPK are activated. Active p38 MAPK reduces RhoA activity and thereby disrupts RhoA-mediated desmosome assembly, which promotes Dsg3 depletion. PKC exhibits a dual function on cell cohesion: on one hand it promotes cell dissociation, which thus is similar to the function of p38 MAPK. On the other hand, PKC enhances keratinocyte cohesion via phosphorylation of adducin. However, this may be ineffective to block the effects of p38 MAPK. Nevertheless, exogenous activation of RhoA promotes the desmosome assembly pathway, which is then capable of preventing PV-IgG-induced cell cohesion loss.
